MetaCyc pathway: ethanol degradation III

4 reactions in ModelSEED biochemistry, ordered through shared intermediates.

1. rxn26848 | RXN66-2.c | NADPH + O2 + H+ + Ethanol => 2 H2O + NADP + Acetaldehyde
2. rxn00506 | Acetaldehyde:NAD+ oxidoreductase | H2O + NAD + Acetaldehyde => NADH + Acetate + 2 H+ | EC 1.2.1.3, 1.2.1.5; dG'0 -9.8 +/- 0.4 kcal/mol (eQuilibrator)
3. rxn00175 | Acetate:CoA ligase (AMP-forming) | ATP + CoA + Acetate <=> PPi + AMP + Acetyl-CoA | EC 6.2.1.1; dG'0 -1.4 +/- 0.5 kcal/mol (openTECR)
4. rxn43114 | unnamed reaction | O2 + Ethanol + Reduced flavin <=> 2 H2O + H+ + Acetaldehyde + Flavin

Classes: Ethanol Degradation; Alcohol Degradation; Degradation/Utilization/Assimilation

Contains: acetate conversion to acetyl-CoA